MNXR111666: R08087

Reaction: NADH (MNXM10) + H(+) (MNXM1) + citronellic acid (MNXM4528) = (R)-(+)-citronellal (MNXM5387) + NAD(+) (MNXM8) + H2O (WATER)
Mass and charge balanced.
Compounds:
- NADH (MNXM10; chebi:57945), C21H27N7O14P2, charge -2, SMILES NC(=O)C1=CN([C@@H]2O[C@H](COP(=O)([O-])OP(=O)([O-])OC[C@H]3O[C@@H](N4C=NC5=C4N=CN=C5N)[C@H](O)[C@@H]3O)[C@@H](O)[C@H]2O)C=CC1
- H(+) (MNXM1; mnx:PROTON), H, charge 1, SMILES [H+]
- citronellic acid (MNXM4528; chebi:80507), C10H18O2, charge 0, SMILES CC(C)=CCCC(C)CC(=O)O
- (R)-(+)-citronellal (MNXM5387; chebi:299), C10H18O, charge 0, SMILES CC(C)=CCC[C@@H](C)CC=O
- NAD(+) (MNXM8; chebi:57540), C21H26N7O14P2, charge -1, SMILES NC(=O)C1=CC=C[N+]([C@@H]2O[C@H](COP(=O)([O-])OP(=O)([O-])OC[C@H]3O[C@@H](N4C=NC5=C4N=CN=C5N)[C@H](O)[C@@H]3O)[C@@H](O)[C@H]2O)=C1
- H2O (WATER; mnx:WATER), H2O, charge 0, SMILES [H]O[H]
EC numbers: 1.2.1.-

The same reaction in each source database:
- KEGG R08087: (R)-(+)-Citronellal + NAD+ + H2O <=> Citronellate + NADH + H+
- ModelSEED rxn07876 (R08087): H2O + NAD + (R)-(+)-Citronellal = NADH + 2 H+ + Citronellate
